# bradykinin
Type: small molecule
Organism: Homo sapiens
Identifier: CHEBI:3165

Curated causal relations that act on it:
- ACE (Angiotensin-converting enzyme) destabilizes bradykinin (small molecule) by binding.
  Evidence (PMID 16219810; Homo sapiens): The angiotensin-converting enzyme (ACE) is a membrane-bound peptidyl dipeptidase known to act on a variety of peptide substrates in the extracellular space. Its most notable functions are the formation of angiotensin II and the degradation of bradykinin.